Ortholog: serine/threonine protein phosphatase 2
KEGG ortholog K07314
Symbol: pphB
EC: 3.1.3.16

Functional classification
  KEGG Orthology (KO) > Not Included in Pathway or Brite > Unclassified: metabolism > Enzymes with EC numbers
  Enzymes > 3. Hydrolases > 3.1  Acting on ester bonds > 3.1.3  Phosphoric-monoester hydrolases > 3.1.3.16  protein-serine/threonine phosphatase

Genes in model organisms
  Escherichia coli K-12 MG1655: pphB

Cross-references
  COG: COG0639
  GO: 0008138

References
  Missiakas D and Raina S. Signal transduction pathways in response to protein misfolding in the extracytoplasmic compartments of E. coli: role of two new phosphoprotein phosphatases PrpA and PrpB. EMBO J 16:1670-85 (1997) PMID:9130712
